An enzyme

[Reaction]
N,N,N-trimethylamine + NADPH + H+ + O2 = N,N,N-trimethylamine N-oxide + NADP+ + H2O

[Reactions in KEGG]
Trimethylamine + NADPH + H+ + Oxygen <=> Trimethylamine N-oxide + NADP+ + H2O (R05623)

[Substrates]
N,N,N-trimethylamine; NADPH; H+; O2

[Products]
N,N,N-trimethylamine N-oxide; NADP+; H2O

[Pathways]
Methane metabolism (map00680)
Metabolic pathways (map01100)
Microbial metabolism in diverse environments (map01120)

This enzyme is trimethylamine monooxygenase.
EC 1.14.13.148
Class: Oxidoreductases > Acting on paired donors, with incorporation or reduction of molecular oxygen > With NADH or NADPH as one donor, and incorporation of one atom of oxygen into the other donor
Systematic name: N,N,N-trimethylamine,NADPH:oxygen oxidoreductase (N-oxide-forming)
Also called: flavin-containing monooxygenase 3; FMO3; tmm (gene name)

[Comment]
A flavoprotein. The bacterial enzyme enables bacteria to use trimethylamine as the sole source of carbon and energy [1,4]. The mammalian enzyme is involved in detoxification of trimethylamine. Mutations in the human enzyme cause the inheritable disease known as trimethylaminuria (fish odor syndrome) [2,3].

[Orthologs]
trimethylamine monooxygenase (tmm, K18277)

[History]
EC 1.14.13.148 created 2012

[References]
Large PJ et al. The reduced nicotinamide-adenine dinucleotide phosphate- and oxygen-dependent N-oxygenation of trimethylamine by Pseudomonas aminovorans. Biochem J 128:137P-138P (1972) PMID:4404764
Dolphin CT et al. Structural organization of the human flavin-containing monooxygenase 3 gene (FMO3), the favored candidate for fish-odor syndrome, determined directly from genomic DNA. Genomics 46:260-7 (1997) PMID:9417913
Treacy EP et al. Mutations of the flavin-containing monooxygenase gene (FMO3) cause trimethylaminuria, a defect in detoxication. Hum Mol Genet 7:839-45 (1998) PMID:9536088
Chen Y et al. Bacterial flavin-containing monooxygenase is trimethylamine monooxygenase. Proc Natl Acad Sci U S A 108:17791-6 (2011) PMID:22006322
